Isopentenyl diphosphate biosynthesis via DXP pathway in Cupriavidus necator (strain ATCC 17699 / DSM 428 / KCTC 22496 / NCIMB 10442 / H16 / Stanier 337) (Ralstonia eutropha)

Class: Isoprenoid biosynthesis

Sub-pathway: isopentenyl diphosphate from 1-deoxy-D-xylulose 5-phosphate
Step 1 of 6: 1-deoxy-D-xylulose 5-phosphate reductoisomerase, gene dxr (H16_A2049), UniProt Q0KA22, EC 1.1.1.267
  1-deoxy-D-xylulose 5-phosphate + NADPH + H(+) => 2-C-methyl-D-erythritol 4-phosphate + NADP(+) [RHEA:13717]
  Cofactors: Mg(2+), Mn(2+)
  Function: Catalyzes the NADPH-dependent rearrangement and reduction of 1-deoxy-D-xylulose-5-phosphate (DXP) to 2-C-methyl-D-erythritol 4-phosphate (MEP).
  Evidence for the pathway: by sequence model
Step 3 of 6: 4-diphosphocytidyl-2-C-methyl-D-erythritol kinase, gene ispE (H16_A0374), UniProt Q0KEP7, EC 2.7.1.148
  4-CDP-2-C-methyl-D-erythritol + ATP = 4-CDP-2-C-methyl-D-erythritol 2-phosphate + ADP + H(+) [RHEA:18437]
  Function: Catalyzes the phosphorylation of the position 2 hydroxy group of 4-diphosphocytidyl-2C-methyl-D-erythritol.
  Evidence for the pathway: by sequence model
Step 4 of 6: 2-C-methyl-D-erythritol 2,4-cyclodiphosphate synthase, gene ispF (H16_A1457), UniProt Q0KBM9, EC 4.6.1.12
  4-CDP-2-C-methyl-D-erythritol 2-phosphate = 2-C-methyl-D-erythritol 2,4-cyclic diphosphate + CMP [RHEA:23864]
  Cofactors: a divalent metal cation
  Evidence for the pathway: by sequence model
